GALNT17 (Homo sapiens): relations recorded in HumanCyc
These relations were computed from reaction records, so a cited paper may support only one of the underlying steps.

GALNT17 catalyses a step that follows the step catalysed by CDC14A; CDC14B; CDC14C; CDKN3; CHP1; CTDNEP1; CTDP1; CTDSP1; CTDSP2; DUSP1; DUSP10; DUSP12; DUSP13A; DUSP13B; DUSP14; DUSP15; DUSP16; DUSP18; DUSP19; DUSP2; DUSP21; DUSP22; DUSP23; DUSP26; DUSP28.
GALNT17 catalyses a step that follows the step catalysed by DUSP29; DUSP3; DUSP4; DUSP5; DUSP6; DUSP7; DUSP8; DUSP9; EPM2A; GALE [PMID 15175331]; ILKAP; OGA [PMID 11788610]; PHLPP1; PHLPP2; PPEF1; PPEF2; PPM1A; PPM1B; PPM1D; PPM1E; PPM1F; PPM1G; PPM1H; PPM1J; PPM1K.
GALNT17 catalyses a step that follows the step catalysed by PPM1L; PPM1M; PPM1N; PPP1CA; PPP1CC; PPP1R10; PPP1R1C; PPP1R2C; PPP1R2P1; PPP1R3B; PPP1R3C; PPP1R3D; PPP1R7; PPP2CA; PPP2R1A; PPP2R5C; PPP3CA; PPP3CB; PPP3CC; PPP3R2; PPP4C; PPP4R1L; PPP4R2; PPP5C; PPP6C.
GALNT17 catalyses a step that follows the step catalysed by PPTC7; PTEN [PMID 9256433]; PTPMT1; SSH1; SSH2; SSH3; SSU72; UBLCP1; UGT2A1.
GALNT17 catalyses a step that precedes the step catalysed by NME1 [PMID 9924799]; NME2 [PMID 9924799]; NME2P1; NME3; NME4 [PMID 9098850]; NME5; NME6; NME7; RRM1 [PMID 16376858]; RRM2 [PMID 16376858]; RRM2B.
GALNT17 controls consumption of UDP-N-acetyl-alpha-D-galactosamine(2-).
GALNT17 controls production of UDP(3-) [PMID 9295285, 9394011, 22183981].